salicylhydroxamic acid
organism not stated, Comparative Toxicogenomics Database, MeSH C005703

Salicylhydroxamic acid binds to protein:
- MPO (PMID 8132563)
